L-leucine biosynthesis in Synechococcus sp. (strain CC9902)

Class: Amino-acid biosynthesis

Sub-pathway: L-leucine from 3-methyl-2-oxobutanoate
Step 1 of 4: 2-isopropylmalate synthase, gene leuA (Syncc9902_0727), UniProt Q3AYY2, EC 2.3.3.13
  3-methyl-2-oxobutanoate + acetyl-CoA + H2O = (2S)-2-isopropylmalate + CoA + H(+) [RHEA:21524]
  Cofactors: Mn(2+)
  Location: Cytoplasm
  Evidence for the pathway: by sequence model
Step 2 of 4: 3-isopropylmalate dehydratase large subunit, gene leuC (Syncc9902_2088), UniProt Q3AW21, EC 4.2.1.33
  (2R,3S)-3-isopropylmalate = (2S)-2-isopropylmalate [RHEA:32287]
  Cofactors: [4Fe-4S] cluster
  Function: Catalyzes the isomerization between 2-isopropylmalate and 3-isopropylmalate, via the formation of 2-isopropylmaleate.
  Evidence for the pathway: by sequence model
Step 3 of 4: 3-isopropylmalate dehydrogenase, gene leuB (Syncc9902_0788), UniProt Q3AYS1, EC 1.1.1.85
  (2R,3S)-3-isopropylmalate + NAD(+) = 4-methyl-2-oxopentanoate + CO2 + NADH [RHEA:32271]
  Cofactors: Mg(2+), Mn(2+)
  Location: Cytoplasm
  Evidence for the pathway: by sequence model
